Organism: Escherichia coli O7:K1 (strain IAI39 / ExPEC)

Sub-pathway: glycine from L-threonine
Step 1 of 2: L-threonine 3-dehydrogenase, gene tdh (ECIAI39_4137), UniProt B7NPC5, EC 1.1.1.103
  L-threonine + NAD(+) = (2S)-2-amino-3-oxobutanoate + NADH + H(+) [RHEA:13161]
  Cofactors: Zn(2+)
  Location: Cytoplasm
  Evidence for the pathway: by sequence model

Pathway: L-threonine degradation via oxydo-reductase pathway (amino-acid degradation) in Escherichia coli O7:K1 (strain IAI39 / ExPEC).
